Coq6 (MGI:MGI:1924408)
GO-CAM causal activity model. Organism: Mus musculus.

Other statements:
- Coq6 (located in mitochondrion) [high throughput direct assay: PMID 18614015]